MNXR103500: RE1064

Reaction: D-Arginyl-L-arginyl-D-glutaminyl-L-phenylalanine (MNXM1103555) + Dynorphin A (1-5) (MNXM164752) + 3 H(+) (MNXM1) + Dynorphin B (10-13) (MNXM51740) = Dynorphin B (MNXM51738) + 2 H2O (WATER)
Mass and charge balanced.
Compounds:
- D-Arginyl-L-arginyl-D-glutaminyl-L-phenylalanine (MNXM1103555; chebi:177679), C26H43N11O6, charge 0, SMILES NC(=O)CC[C@@H](NC(=O)[C@H](CCCN=C(N)N)NC(=O)[C@H](N)CCCN=C(N)N)C(=O)N[C@@H](CC1=CC=CC=C1)C(=O)O
- Dynorphin A (1-5) (MNXM164752; biggM:CE2751), C28H37N5O7, charge 0, SMILES CC(C)C[C@@H](N=C(O)[C@H](CC1=CC=CC=C1)N=C(O)CN=C(O)CN=C(O)[C@H](N)CC1=CC=C(O)C=C1)C(=O)O
- H(+) (MNXM1; mnx:PROTON), H, charge 1, SMILES [H+]
- Dynorphin B (10-13) (MNXM51740; chebi:169592), C20H39N5O6, charge 0, SMILES CC(C)[C@H](NC(=O)[C@H](N)CCCCN)C(=O)N[C@@H](C(=O)N[C@H](C(=O)O)[C@H](C)O)C(C)C
- Dynorphin B (MNXM51738; biggM:CE2891), C74H118N21O17, charge 3, SMILES CC(C)C[C@@H](NC(=O)[C@@H](CC1=CC=CC=C1)NC(=O)CNC(=O)CNC(=O)[C@H]([NH3+])CC1=CC=C(O)C=C1)C(=O)NC(CCC[NH+]=C(N)N)C(=O)N[C@H](CCC[NH+]=C(N)N)C(=O)N[C@@H](CCC(N)=O)C(=O)NC(CC1=CC=CC=C1)C(=O)N[C@@H](CCCC[NH3+])C(=O)N[C@H](C(=O)N[C@H](C(=O)N[C@H](C(=O)[O-])[C@@H](C)O)C(C)C)C(C)C
- H2O (WATER; mnx:WATER), H2O, charge 0, SMILES [H]O[H]

The same reaction in each source database:
- BiGG RE1064C (RE1064): Dynorphin A (1-5) + Dynorphin B (10-13) + Dynorphin B (6-9) = 2 H2O H2O + Dynorphin B
